WormPaths examples
WormPaths: Caenorhabditis elegans metabolic pathway annotation and visualization. Melissa D. Walker, et al. bioRxiv. 2020 Dec 23:2020.12.22.424026. PMC7781331, F2

A. A WormPaths Map of glycolysis/gluconeogenesis.B. The key to the reactions, metabolite transportability, and number of pathway connections that appears on the WormPaths website.C. An example of a web pop-up window from glycolysis/gluconeogenesis that shows the metabolite structure of beta-D-glucose 6-phosphate upon hovering the cursor over g6p-B.D. Example of a literature-curated reaction highlighted in the gray box.

Candidate Homo sapiens genes, from OCR of the figure and alias matching: AMH, PDHA1, FBP1, IDH1, PCK1, PCK2, TPI1, GPD2, GPD1, PGK1, FAT3, FAT1, ART1
